Causal activity model. Organism: Schizosaccharomyces pombe.

1. protein folding chaperone, enabled by nas2 [author statement without traceable support: GO_REF:0000051]
   input: rpt5 [PMID  19446322]; rpt4 [PMID  19446322]
   occurs in: cytosol [PMID 16823372]
   part of: proteasome regulatory particle assembly [GO_REF:0000033]
   is constitutively upstream of step 9 (proteasome regulatory particle, base subcomplex proteasome-activating activity) [no data found: GO_REF:0000015]
2. protein folding chaperone, enabled by dss1 [author statement supported by traceable reference: PMID 26944332]
   input: rpn3; rpn7
   occurs in: cytosol [PMID 16823372, PMID 30355493]
   part of: proteasome assembly [GO_REF:0000024]
   is constitutively upstream of step 3 (proteasome regulatory particle, lid subcomplex metal-dependent deubiquitinase activity) [author statement supported by traceable reference: PMID 26944332]
3. metal-dependent deubiquitinase activity, enabled by proteasome regulatory particle, lid subcomplex (made of dss1, rpn10, rpn11, rpn12, rpn1301, rpn1302, rpn3, rpn501, rpn502, rpn6, rpn7, rpn8, rpn9) [high throughput direct assay: PMID 20838651]
   part of: proteasome-mediated ubiquitin-dependent protein catabolic process [GO_REF:0000111]
   is constitutively upstream of step 10 (proteasome core complex peptidase activity)
4. protein folding chaperone, enabled by ump1 [no data found: GO_REF:0000015]
   input: pts1
   occurs in: cytosol [PMID 16823372]
   part of: proteasome assembly [GO_REF:0000033]
   is constitutively upstream of step 10 (proteasome core complex peptidase activity) [no data found: GO_REF:0000015]
5. activity of pac3 [no data found: GO_REF:0000015]
   input: pre5
   occurs in: cytosol [PMID 16823372]
   part of: proteasome assembly [GO_REF:0000024]
   is constitutively upstream of step 10 (proteasome core complex peptidase activity) [author statement without traceable support: GO_REF:0000051]
6. protein folding chaperone, enabled by pac4 [author statement without traceable support: GO_REF:0000051]
   input: pre5
   occurs in: cytosol [PMID 16823372]
   part of: proteasome assembly [PMID 22681890]
   is constitutively upstream of step 10 (proteasome core complex peptidase activity) [author statement without traceable support: GO_REF:0000051]
7. protein folding chaperone, enabled by nas6 [author statement without traceable support: GO_REF:0000051]
   input: rpt3
   occurs in: cytosol [PMID 16823372]
   part of: proteasome regulatory particle assembly [PMID 28765280]
   is constitutively upstream of step 9 (proteasome regulatory particle, base subcomplex proteasome-activating activity) [author statement without traceable support: GO_REF:0000051]
8. protein folding chaperone, enabled by hsm3 [author statement without traceable support: GO_REF:0000051]
   occurs in: cytosol [PMID 16823372]
   part of: proteasome regulatory particle assembly [GO_REF:0000024]
   is constitutively upstream of step 9 (proteasome regulatory particle, base subcomplex proteasome-activating activity) [author statement without traceable support: GO_REF:0000051]
9. proteasome-activating activity, enabled by proteasome regulatory particle, base subcomplex (made of mts4, rpn10, rpn2, rpt1, rpt2, rpt3, rpt4, rpt5, rpt6) [curator inference: GO_REF:0000111]
   part of: proteasome-mediated ubiquitin-dependent protein catabolic process [GO_REF:0000111]
   directly positively regulates (+) step 10 (proteasome core complex peptidase activity)
10. peptidase activity, enabled by proteasome core complex (made of pam1, pre1, pre10, pre3, pre4, pre5, pre6, pre8, pre9, pts1, pup1, pup2, pup3, scl1) [curator inference: GO_REF:0000111]
   part of: proteasome-mediated ubiquitin-dependent protein catabolic process [GO_REF:0000111]

Gene products: dss1, hsm3, mts4, nas2, nas6, pac3, pac4, pam1, pre1, pre10, pre3, pre4, pre5, pre6, pre8, pre9, pts1, pup1, pup2, pup3, rpn10, rpn11, rpn12, rpn1301, rpn1302, rpn2, rpn3, rpn501, rpn502, rpn6, rpn7, rpn8, rpn9, rpt1, rpt2, rpt3, rpt4, rpt5, rpt6, scl1, ump1

Model: proteasome assembly (GO:0043248)